EC 2.2.1.2: transaldolase (BRENDA) (part 3 of 3)
Reaction: sedoheptulose 7-phosphate + D-glyceraldehyde 3-phosphate = D-erythrose 4-phosphate + D-fructose 6-phosphate

Subunits:
- determinantion of N-terminal amino acid sequence; Gluconobacter oxydans [Sugiyama 2003]
- enzyme forms a complex with glucose-6-phosphate dehydrogenase; Homo sapiens [Huang 2005]
- x * 100000, SDS-PAGE; Gluconobacter oxydans [Sugiyama 2003]
- x * 23609, MALDI-TOF MS; Acidithiobacillus ferrooxidans [He 2005]
- x * 23609, mass spectrometry; Acidithiobacillus ferrooxidans [He 2005]
- x * 24000, SDS-PAGE, x * 24213, calculated; Thermotoga maritima [Huang 2012]
- x * 42000, isoform ToTal1, x * 35000, isoform ToTal2, SDS-PAGE; Solanum lycopersicum [Caillau 2005]
- decamer (10 * 24000, SDS-PAGE, 10 * 23960, calculated); Methanocaldococcus jannaschii [Soderberg 2004]
- dimer; Escherichia coli, Homo sapiens [Tsolas 1972]
- dimer (alpha2, 2 * 35000, SDS-PAGE); Escherichia coli [Sprenger 1995]
- dimer (alpha2, 2 * 38000, SDS-PAGE isoenzyme I); Cyberlindnera jadinii [Sun 1977]
- dimer (alphabeta, 1 * 38000 + 1 * 35500, SDS-PAGE, isoenzyme II); Cyberlindnera jadinii [Tsolas 1972]
- dimer (beta2, 2 * 35500, SDS-PAGE, isoenzyme III); Cyberlindnera jadinii [Sun 1977]
- dimer (gel filtration); Homo sapiens, Escherichia coli [Schneider 2008]
- dimer (the crystal forms a dimer); Homo sapiens [Thorell 2000]
- monomer; Fusarium oxysporum [Kourtoglou 2008]
- monomer (1 * 50000, SDS-PAGE); Arthrobacter sp. [Levering 1990]
- tetramer; Blastobotrys adeninivorans [Fiki 2007]
- tetramer (4 * 35000, SDS-PAGE); Blastobotrys adeninivorans [Fiki 2007]
- tetramer (4 * 35000, SDS-PAGE, 4 * 35095, calculated); Blastobotrys adeninivorans [Fiki 2007]

Molecular weight:
- 100000 Da (x * 100000, SDS-PAGE); Gluconobacter oxydans [Sugiyama 2003]
- 140000 Da (gel filtration); Blastobotrys adeninivorans [Fiki 2007]
- 140000 Da (native enzyme (tetramer), gel filtration); Blastobotrys adeninivorans [Fiki 2007]
- 23609 Da (x * 23609, MALDI-TOF MS); Acidithiobacillus ferrooxidans [He 2005]
- 23609 Da (x * 23609, mass spectrometry); Acidithiobacillus ferrooxidans [He 2005]
- 23960 Da (10 * 24000, SDS-PAGE, 10 * 23960, calculated); Methanocaldococcus jannaschii [Soderberg 2004]
- 24000 Da (10 * 24000, SDS-PAGE, 10 * 23960, calculated); Methanocaldococcus jannaschii [Soderberg 2004]
- 24000 Da (x * 24000, SDS-PAGE, x * 24213, calculated); Thermotoga maritima [Huang 2012]
- 24213 Da (x * 24000, SDS-PAGE, x * 24213, calculated); Thermotoga maritima [Huang 2012]
- 271000 Da (gel filtration); Methanocaldococcus jannaschii [Soderberg 2004]
- 35000 Da (4 * 35000, SDS-PAGE); Blastobotrys adeninivorans [Fiki 2007]
- 35000 Da (alpha2, 2 * 35000, SDS-PAGE); Escherichia coli [Sprenger 1995]
- 35000 Da (denatured enzyme, SDS-PAGE); Blastobotrys adeninivorans [Fiki 2007]
- 35000 Da (x * 42000, isoform ToTal1, x * 35000, isoform ToTal2, SDS-PAGE); Solanum lycopersicum [Caillau 2005]
- 35095 Da (4 * 35000, SDS-PAGE, 4 * 35095, calculated); Blastobotrys adeninivorans [Fiki 2007]
- 35500 Da (alphabeta, 1 * 38000 + 1 * 35500, SDS-PAGE, isoenzyme II); Cyberlindnera jadinii [Tsolas 1972]
- 35500 Da (beta2, 2 * 35500, SDS-PAGE, isoenzyme III); Cyberlindnera jadinii [Sun 1977]
- 36000 Da (SDS-PAGE, denatured); Fusarium oxysporum [Kourtoglou 2008]
- 36200 Da (computer analysis of a 2-D PAGE); Carcinus maenas [Lachaise 1996]
- 38000 Da (SDS-PAGE); Homo sapiens [Qian 2008]
- 38000 Da (SDS-PAGE, purified); Fusarium oxysporum [Kourtoglou 2008]
- 38000 Da (alpha2, 2 * 38000, SDS-PAGE isoenzyme I); Cyberlindnera jadinii [Sun 1977]
- 38000 Da (alphabeta, 1 * 38000 + 1 * 35500, SDS-PAGE, isoenzyme II); Cyberlindnera jadinii [Tsolas 1972]
- 42000 Da (x * 42000, isoform ToTal1, x * 35000, isoform ToTal2, SDS-PAGE); Solanum lycopersicum [Caillau 2005]
- 47500 Da (gel filtration, C1-inducible enzyme); Arthrobacter sp. [Levering 1990]
- 50000 Da (1 * 50000, SDS-PAGE); Arthrobacter sp. [Levering 1990]
- 52000 Da (gel filtration, constitutive enzyme); Arthrobacter sp. [Levering 1990]
- 63600-65200 Da (ultracentrifugation and gel filtration, isoenzyme III); Cyberlindnera jadinii [Tsolas 1972]
- 65000 Da (gel filtration); Bos taurus [Kuhn 1972]
- 68100 Da (ultracentrifugation and gel filtration, isoenzyme II); Cyberlindnera jadinii [Tsolas 1972]
- 70000 Da (gel filtration); Escherichia coli [Sprenger 1995]
- 75000 Da (gel filtration); Escherichia coli [Schneider 2008]
- 76100-77400 Da (ultracentrifugation and gel filtration, isoenzyme I, sedimentation equilibrium ultracentrifugation); Cyberlindnera jadinii [Tsolas 1972]
- 77000 Da (gel filtration); Homo sapiens [Schneider 2008]

pH optimum:
- 5 (native enzyme); Blastobotrys adeninivorans [Fiki 2007]
- 5.5; Blastobotrys adeninivorans [Fiki 2007]
- 5.5 (native enzyme); Blastobotrys adeninivorans [Fiki 2007]
- 6 (recombinant enzyme); Blastobotrys adeninivorans [Fiki 2007]
- 7.3-8.1; Spinacia oleracea, Saccharomyces pastorianus [Racker 1961, Horecker 1955]
- 7.5 (imidazole buffer); Fusarium oxysporum [Kourtoglou 2008]
- 7.6 (assay at); Saccharomyces cerevisiae [Huang 2008]
- 7.8; Cyberlindnera jadinii [Tsolas 1975]
- 8; Cyberlindnera jadinii [Horecker 1990]
- 8 (isoenzyme I, II, III); Cyberlindnera jadinii [Tsolas 1972]
- 8.2; Bos taurus [Kuhn 1972]
- 8.5 (assay at); Homo sapiens, Escherichia coli [Schneider 2008]
- 8.5 (isoform ToTal1); Solanum lycopersicum [Caillau 2005]
- 8.5-9.5; Escherichia coli [Sprenger 1995]
- 9 (in glycine-NaOH buffer); Thermotoga maritima [Huang 2012]

pH range:
- 5-11; Escherichia coli [Sprenger 1995]
- 5-6; Blastobotrys adeninivorans [Fiki 2007]
- 5-6 (native enzyme); Blastobotrys adeninivorans [Fiki 2007]
- 5-6 (native enzyme, 80% of maximal activity within this range); Blastobotrys adeninivorans [Fiki 2007]
- 5.4-6.3 (recombinant enzyme); Blastobotrys adeninivorans [Fiki 2007]
- 5.4-6.3 (recombinant enzyme, 80% of maximal activity within this range); Blastobotrys adeninivorans [Fiki 2007]
- 6-9; Thermotoga maritima [Huang 2012]
- 6.3-9.5 (about 50% of activity maximum at pH 6.3 and 9.5, isoenzyme I, II, III); Cyberlindnera jadinii [Tsolas 1972, Tsolas 1975]
- 7-8.5; Methanocaldococcus jannaschii [Soderberg 2004]

Temperature optimum:
- 15-40 °C; Escherichia coli [Sprenger 1995]
- 20 °C; Blastobotrys adeninivorans [Fiki 2007]
- 20 °C (native and recombinant enzyme); Blastobotrys adeninivorans [Fiki 2007]
- 30 °C (assay at); Homo sapiens, Escherichia coli [Schneider 2008]
- 80 °C; Thermotoga maritima [Huang 2012]

Temperature range:
- 18-25 °C; Blastobotrys adeninivorans [Fiki 2007]
- 18-25 °C (native and recombinant enzyme, 80% of maximal activity within this range); Blastobotrys adeninivorans [Fiki 2007]
- 40 °C (28% of maximum activity); Thermotoga maritima [Huang 2012]
- 40-45 °C; Fusarium oxysporum [Kourtoglou 2008]
- 60 °C (73% of maximum activity); Thermotoga maritima [Huang 2012]
- 90 °C (96% of maximum activity); Thermotoga maritima [Huang 2012]

pI:
- 4.5 (isoelectric focusing-PAGE); Fusarium oxysporum [Kourtoglou 2008]
- 5.14 (isoelectric focusing); Acidithiobacillus ferrooxidans [He 2005]

pH stability:
- 4-9 (stable); Bos taurus [Kuhn 1972]
- 6-9 (80% loss of activity with Tris/HCl buffer at pH 7.5, 95% loss of activity with Tris/HCl buffer at pH 9.0, 62% loss of activity with glycine/NaOH buffer at pH 9.0, about half of enzyme activity lost with phosphate buffer at pH 6.0); Fusarium oxysporum [Kourtoglou 2008]
- 7 (room temperature, stable for a few hours); Cyberlindnera jadinii [Tsolas 1975]

Thermal stability:
- 22 °C (room temperature, at neutral pH stable for a few hours); Cyberlindnera jadinii [Tsolas 1975]
- 25 °C (3 weeks, no loss of activity); Methanocaldococcus jannaschii [Soderberg 2004]
- 30-50 °C (at 30°C for 1 h only 80% residual activity, at 40°C for 1 h only 60% residual activity, at 50°C enzyme rapidly inactive, at 55°C about 30% activity lost); Fusarium oxysporum [Kourtoglou 2008]
- 50 °C (2 min, C1-inducible enzyme loses 90% of activity, constitutive enzyme remains fully active); Arthrobacter sp. [Levering 1990]
- 50 °C (above 50°C rapid loss in activity); Escherichia coli [Sprenger 1995]
- 50 °C (heat-labile); Spinacia oleracea [Racker 1961]
- 55 °C (total inactivation of enzyme); Escherichia coli [Sprenger 1995]
- 60 °C (half life 198 h); Thermotoga maritima [Huang 2012]
- 80 °C (4 h, no loss of activity, 24 h, 50% residual activity); Methanocaldococcus jannaschii [Soderberg 2004]
- 80 °C (half-life 13 h); Thermotoga maritima [Huang 2012]
- 90 °C (15 min, 20% loss of activity); Methanocaldococcus jannaschii [Soderberg 2004]

Stability:
- complete inactivation by treatment with sodium borohydride at pH 6.0 and 2°C in absence of substrate D-fructose 6-phosphate; Bos taurus [Kuhn 1972]
- highly purified preparations can be dialyzed with little loss of activity; Spinacia oleracea [Racker 1961]
- stable to lyophilization; Spinacia oleracea [Racker 1961]

Storage:
- -16°C, 10-20% loss of activity after 1 week; Saccharomyces pastorianus [Horecker 1955]
- -20°C, stable for at least 2 months; Arthrobacter sp. [Levering 1990]
- -20°C, stable for several months; Spinacia oleracea [Racker 1961]
- 2°C, for at least 8 weeks; Bos taurus [Kuhn 1972]
- 30°C, 1 h, 20% activity lost; Fusarium oxysporum [Kourtoglou 2008]
- 40°C, 1 h, 40% activity lost; Fusarium oxysporum [Kourtoglou 2008]
- isoenzymes I and III are stable in the cold in the crystalline form for over 1 year; Cyberlindnera jadinii [Tsolas 1975]

Crystal structure:
- crystallization in polymorphic forms, to 3.0 and 2.7 A resolution. Crystal form 1 belong to the orthorhombic space group C2221 with five monomers per asymmetric unit and crystal form 2 belong to the monoclinic space group P21 with ten monomers per asymmetric unit; Thermoplasma acidophilum [Lehwess-Litzmann 2011]
- crystallization with a combination of micro- and macro-seeding techniques, space group: P212121; Escherichia coli [Jia 1997]
- hanging drop method, mother liquid consits of: 27% w/v polyethylenglycol 4000, 0.08% NaN3, 0.3 M ammonium acetate, pH 4.4; Homo sapiens [Thorell 2000]
- hanging-drop vapor diffusion method; Saccharomyces cerevisiae [Huang 2008]
- in complex with arabinose 5-phosphate, hanging drop vapor diffusion method, using 0.2 M K/Na tartrate and 20% (w/v) PEG 3350; Francisella tularensis [Light 2014]
- mutant enzyme E60Q/F132Y, hanging drop vapor diffusion method, using 200 mM ammonium acetate (pH 4.4), 10% (w/v) PEG 6000, and 25% (v/v) glycerol; Thermoplasma acidophilum [Sautner 2015]
- mutant enzyme F178Y with bound D-tagatose 6-phosphate , hanging drop vapor diffusion method, using 0.15 M Li2SO4, 18% (w/v) PEG 3350. Mutant enzyme E96Q with bound D-fructose 6-phosphate, hanging drop vapor diffusion method, using 0.2 M DL-malic acid pH 7.0, 18% (w/v) PEG3350; Escherichia coli [Stellmacher 2016]
- structure of the unliganded F178Y mutant is determined to 1.4 A resolution; Escherichia coli [Schneider 2008]

Cloning:
- amplification and expression in Escherichia coli strain HB523 harboring the phbCAB operon to shift the metabolic flux to production of poly-beta-hydroxybutyrate; Escherichia coli [Song 2006]
- expressed in Escherichia coli; Blastobotrys adeninivorans [Fiki 2007]
- expressed in Escherichia coli BL21 (DE3) Star pLysS cells; Escherichia coli [Stellmacher 2016]
- expressed in Escherichia coli BL21(DE3) cells; Thermodesulfobium acidiphilum [Frolov 2019]
- expression as a fusion protein with glutathione S-transferase; Homo sapiens [Banki 1996]
- expression in Escherichia coli; Homo sapiens, Gluconobacter oxydans, Thermoplasma acidophilum, Thermotoga maritima [Thorell 2000, Sugiyama 2003, Lehwess-Litzmann 2011, Huang 2012]
- expression in Escherichia coli BL21; Saccharomyces cerevisiae [Huang 2008]
- gene ATAL, DNA and amino acid sequence determination and analysis, including promoter and terminator sequences, single copy gene, genetic organization, expression in Escherichia coli; Blastobotrys adeninivorans [Fiki 2007]
- isoform ToTal1 and ToTal2, expression in Escherichia coli; Solanum lycopersicum [Caillau 2005]
- mutant and wild-type protein are expressed in Escherichia coli as a GST-fusion protein; Homo sapiens [Schneider 2008]
- mutant and wild-type protein are expressed in Escherichia coli as a His-tagged fusion protein; Escherichia coli [Schneider 2008]
- overexpression in Clostridium acetobutylicum ATCC 824; Escherichia coli K-12 [Gu 2009]
- overexpression in Escherichia coli; Escherichia coli, Methanocaldococcus jannaschii [Sprenger 1995, Soderberg 2004]
- partial DNA and amino acid sequence determination and analysis; Mus musculus [Perl 2006]

Purification:
- affinity chromatography; Homo sapiens [Schneider 2008]
- anion exchange and gel filtration chromatographies, after last step 50fold purification; Fusarium oxysporum [Kourtoglou 2008]
- brewer's yeast; Saccharomyces pastorianus [Tsolas 1972, Horecker 1955]
- II; Cyberlindnera jadinii [Tsolas 1972]
- III; Cyberlindnera jadinii [Tsolas 1972, Tsolas 1975, Schutt 1975, Sun 1977]
- isoenzymes: I; Cyberlindnera jadinii [Tsolas 1972, Tsolas 1975, Schutt 1975, Sun 1977]
- Ni-NTA agarose column chromatography; Thermodesulfobium acidiphilum [Frolov 2019]
- Ni2+ affinity column; Saccharomyces cerevisiae [Huang 2008]
- recombinant enzyme; Methanocaldococcus jannaschii [Soderberg 2004]
- using Ni-NTA chromatography; Escherichia coli [Schneider 2008]

Application:
- industry (production of abundant intermediates for industrially erythritol production); Moniliella megachiliensis [Sawada 2009]
- medicine (clinical presentation and laboratory findings of a new patient with TALDO deficiency: a two-year-old Arabic boy presented with neonatal onset of anemia and thrombocytopenia, tubulopathy, and rickets and is subsequently found to have cirrhosis and deafness); Homo sapiens [Wamelink 2008]
- medicine (male mice lacking transaldolase are sterile because of defective forward motility of spermatozoa. Transaldolase -/- spermatozoa show loss of transmembrane potential and mitochondrial membrane integrity. Lack of enzyme influencies structure and function of mitochondria without compromising the nucleus and DNA integrity. Stimulation of de novo glutathione synthesis by oral N-acetyl-cysteine normalizes the low fertility rates of transaldolase +/- males without affecting the sterility of transaldolase -/- mice); Mus musculus [Perl 2006]
- medicine (the results provide preliminary evidence that genetic polymorphisms in TALDO1 are associated with squamous cell carcinoma of the head and neck); Homo sapiens [Basta 2008]
- medicine (transaldolase-deficient patients have significantly increased urinary sedoheptulose and sedoheptulose 7-phosphate, associated with subtle elevations of mannoheptulose, sedoheptitol and perseitol. The development of a liquid chromatography-tandem mass spectrometry method for quantitation of the seven-carbon carbohydrates biomarkers in urine is shown); Homo sapiens [Wamelink 2007]
- medicine transaldolase shows a high mucin binding capacity. When exposed on the cell surface of Bifidobacterium bifidum, enzyme may act as an important colonization factor favoring its establishment in the gut. A recombinant Lactococcus lactis strain, engineered to secrete transaldolase, displays a mucin-binding level more than three times higher than the strain not producing the transaldolase Bifidobacterium bifidum; Bifidobacterium bifidum [Gonzalez-Rodriguez 2012]
- molecular biology (TAL deficiency is shown as a modulator of mitochondrial homoeostasis, Ca2+ fluxing and apoptosis); Homo sapiens [Qian 2008]
- synthesis (improvement of xylose-to-ethanol bioconversion by mutation Q263R, mutantion leads to 5fold increase in activity and increases ethanol production by 36% and 100% as measured by volumetric production rate and specific production rate, respectively); Scheffersomyces stipitis [Chen 2012]
- synthesis (mutation F178Y/R181E is based on mutant F178Y, which is able to use dihydroxyacetone as donor in aldol reactions. Mutant F178Y/R181E exhibits an at least fivefold increase in affinity towards glyceraldehyde and can use D- and L-glyceraldehyde as acceptor substrates, resulting in preparative synthesis of D-fructose, D-xylulose and L-sorbose when dihydroxyacetone is used as donor. Mutant enzyme does not show transaldolase activity); Escherichia coli [Schneider 2010]
- synthesis (overexpression of enzyme in Escherichia coli harboring poly-beta-hydroxybutyrate operon phbCAB leads to increase in poly-beta-hydroxybutyrate from 28.2% to 52.3%); Escherichia coli [Song 2006]

Names used:
- 824-TAL; Escherichia coli K-12 [Gu 2009]
- 824-WT; Clostridium acetobutylicum ATCC 824 [Gu 2009]
- ATAL; Blastobotrys adeninivorans [Fiki 2007]
- Atalp; Blastobotrys adeninivorans [Fiki 2007]
- FoTal; Fusarium oxysporum [Kourtoglou 2008]
- hTAL; Homo sapiens [Schneider 2008]
- NQM1/YGR043C; Saccharomyces cerevisiae [Huang 2008]
- Os01g0926300; Oryza sativa Japonica Group [Wu 2025]
- peroxisomal transaldolase; Ogataea polymorpha [Kurylenko 2018]
- TAL; Mus musculus, Homo sapiens, Scheffersomyces stipitis, Fusarium oxysporum, Thermoplasma acidophilum, Oryza sativa, Thermodesulfobium acidiphilum [Perl 2006, Qian 2008, Chen 2012, Anasontzis 2014, Sautner 2015, Yang 2015, Frolov 2019]
- Tal1; Cryptococcus neoformans, Saccharomyces cerevisiae, Thermodesulfobium acidiphilum [Missall 2006, Matsushika 2012, Frolov 2019]
- TAL2; Ogataea polymorpha, Thermodesulfobium acidiphilum [Kurylenko 2018, Frolov 2019]
- TALase; Homo sapiens [Huang 2005]
- TALB; Escherichia coli [Schneider 2008, Stellmacher 2016]
- TALDO; Homo sapiens [Wamelink 2008]
- TALDO1; Homo sapiens [Basta 2008, Schneider 2008]
- transaldolase; Blastobotrys adeninivorans, Homo sapiens, Escherichia coli, Moniliella megachiliensis, Escherichia coli K-12, Clostridium acetobutylicum ATCC 824, Fusarium oxysporum, Saccharomyces cerevisiae [Fiki 2007, Huang 2005, Qian 2008, Schneider 2008, Wamelink 2007, Jones 2008, Wamelink 2008, Basu 2009, Sawada 2009, Gu 2009, Delgado 2009, Kourtoglou 2008, Huang 2008]
- transaldolase 1; Homo sapiens [Basta 2008]
- transaldolase A; Escherichia coli [Ogawa 2016]
- transaldolase B; Escherichia coli [Stellmacher 2016]
- transaldolase STY3758; Acidithiobacillus ferrooxidans [He 2005]
- transaldolase1; Homo sapiens [Schneider 2008]
- transladolase B; Escherichia coli [Ogawa 2016]
- XIF1; Gluconobacter oxydans [Sugiyama 2003]

References:
[Tsolas 1972] Tsolas, O.; Horecker, B.L. Transaldolase (1972), The Enzymes, 3rd Ed. (Boyer, P. D. , ed. ), 7, 259-280.
[Racker 1961] Racker, E. Transaldolase (1961), The Enzymes, 2nd. Ed. (Boyer, P. D. , Lardy, H. , Myrbäck, K. , eds. ), 5, 407-412.
[Horecker 1955] Horecker, B.L.; Smyrniotis, P.Z. Purification and properties of yeast transaldolase (1955), J. Biol. Chem., 212, 811-825.
[Tsolas 1975] Tsolas, O.; Joris, L. Transaldolase (1975), Methods Enzymol., 42 C, 290-297.
[Horecker 1990] Horecker, B.L.; Tsolas, O. Purification and crystallization of transaldolase from Candida utilis (1990), Methods Enzymol., 182, 788-793.
[Levering 1990] Levering, P.R.; Dijkhuizen, L. Transaldolase isoenzymes frm Arthrobacter P1 (1990), Methods Enzymol., 188, 405-411.
[Kuhn 1972] Kuhn, E.; Brand, K. Purification and properties of transaldolase from bovine mammary gland (1972), Biochemistry, 11, 1767-1772.
[Schutt 1975] Schutt, H.; Brand, K. Active center and subunit structure of transaldolase from Candida utilis (1975), Arch. Biochem. Biophys., 169, 287-297.
[Sun 1977] Sun, S.C.; Joris, L.; Tsolas, O. Purification of crystallization of transaldolase isozyme I and evidence for different genetic origin of isozymes I and III in Candida utilis (1977), Arch. Biochem. Biophys., 178, 69-78.
[Lachaise 1996] Lachaise, F.; Somme, G.; Carpentier, G.; Granjeon, E.; Webster, S.; Baghdassarian, D. A transaldolase. An enzyme implicated in crab steroidogenesis (1996), Endocrine, 5, 23-32.
[Banki 1996] Banki, K.; Perl, A. Inhibition of the catalytic activity of human transaldolase by antibodies and site-directed mutagenesis (1996), FEBS Lett., 378, 161-165.
[Sprenger 1995] Sprenger, G.A.; Schoerken, U.; Sprenger, G.; Sahm, H. Transaldolase B of Escherichia coli K-12: cloning of its gene, talB, and characterization of the enzyme from recombinant strains (1995), J. Bacteriol., 177, 5930-5936.
[Jia 1997] Jia, J.; Schorken, U.; Lindqvist, Y.; Sprenger, G.A.; Schneider, G. Crystal structure of the reduced Schiff-base intermediate complex of transaldolase B from Escherichia coli: mechanistic implications for class I aldolases (1997), Protein Sci., 6, 119-124.
[Thorell 2000] Thorell, S.; Gergely, P.Jr.; Banki, K.; Perl, A.; Schneider, G. The three-dimensional structure of human transaldolase (2000), FEBS Lett., 475, 205-208.
[Soderberg 2004] Soderberg, T.; Alver, R.C. Transaldolase of Methanocaldococcus jannaschii (2004), Archaea, 1, 255-262.
[Sugiyama 2003] Sugiyama, M.; Suzuki, S.; Tonouchi, N.; Yokozeki, K. Transaldolase/glucose-6-phosphate isomerase bifunctional enzyme and ribulokinase as factors to increase xylitol production from D-arabitol in Gluconobacter oxydans (2003), Biosci. Biotechnol. Biochem., 67, 2524-2532.
[Caillau 2005] Caillau, M.; Paul Quick, W. New insights into plant transaldolase (2005), Plant J., 43, 1-16.
[Fiki 2007] Fiki, A.E.; Metabteb, G.E.; Bellebna, C.; Wartmann, T.; Bode, R.; Gellissen, G.; Kunze, G. The Arxula adeninivorans ATAL gene encoding transaldolase-gene characterization and biotechnological exploitation (2007), Appl. Microbiol. Biotechnol., 74, 1292-1299.
[Missall 2006] Missall, T.A.; Pusateri, M.E.; Donlin, M.J.; Chambers, K.T.; Corbett, J.A.; Lodge, J.K. Posttranslational, translational, and transcriptional responses to nitric oxide stress in Cryptococcus neoformans: implications for virulence (2006), Eukaryot. Cell, 5, 518-529.
[He 2005] He, Z.; Zhong, H.; Hu, Y.; Xiao, S.; Liu, J.; Xu, J.; Li, G. Analysis of differential-expressed proteins of Acidithiobacillus ferrooxidans grown under phosphate starvation (2005), J. Biochem. Mol. Biol., 38, 545-549.
[Song 2006] Song, B.G.; Kim, T.K.; Jung, Y.M.; Lee, Y.H. Modulation of talA gene in pentose phosphate pathway for overproduction of poly-beta-hydroxybutyrate in transformant Escherichia coli harboring phbCAB operon (2006), J. Biosci. Bioeng., 102, 237-240.
[Huang 2005] Huang, J.B.; Espinoza, J.; Romero, R.; Petty, H.R. Transaldolase is part of a supramolecular complex containing glucose-6-phosphate dehydrogenase in human neutrophils that undergoes retrograde trafficking during pregnancy (2005), Metab. Clin. Exp., 54, 1027-1033.
[Perl 2006] Perl, A.; Qian, Y.; Chohan, K.R.; Shirley, C.R.; Amidon, W.; Banerjee, S.; Middleton, F.A.; Conkrite, K.L.; Barcza, M.; Gonchoroff, N.; Suarez, S.S.; Banki, K. Transaldolase is essential for maintenance of the mitochondrial transmembrane potential and fertility of spermatozoa (2006), Proc. Natl. Acad. Sci. USA, 103, 14813-14818.
[Qian 2008] Qian, Y.; Banerjee, S.; Grossman, C.E.; Amidon, W.; Nagy, G.; Barcza, M.; Niland, B.; Karp, D.R.; Middleton, F.A.; Banki, K.; Perl, A. Transaldolase deficiency influences the pentose phosphate pathway, mitochondrial homoeostasis and apoptosis signal processing (2008), Biochem. J., 415, 123-134.
[Basta 2008] Basta, P.V.; Bensen, J.T.; Tse, C.K.; Perou, C.M.; Sullivan, P.F.; Olshan, A.F. Genetic variation in Transaldolase 1 and risk of squamous cell carcinoma of the head and neck (2008), Cancer Detect. Prev., 32, 200-208.
[Schneider 2008] Schneider, S.; Sandalova, T.; Schneider, G.; Sprenger, G.A.; Samland, A.K. Replacement of a phenylalanine by a tyrosine in the active site confers fructose 6-phosphate aldolase activity to the transaldolase of Escherichia coli and human origin (2008), J. Biol. Chem., 283, 30064-30072.
[Wamelink 2007] Wamelink, M.M.; Smith, D.E.; Jansen, E.E.; Verhoeven, N.M.; Struys, E.A.; Jakobs, C. Detection of transaldolase deficiency by quantification of novel seven-carbon chain carbohydrate biomarkers in urine (2007), J. Inherit. Metab. Dis., 30, 735-742.
[Jones 2008] Jones, J.G.; Garcia, P.; Barosa, C.; Delgado, T.C.; Caldeira, M.M.; Diogo, L. Quantification of hepatic transaldolase exchange activity and its effects on tracer measurements of indirect pathway flux in humans (2008), Magn. Reson. Med., 59, 423-429.
[Wamelink 2008] Wamelink, M.M.; Struys, E.A.; Salomons, G.S.; Fowler, D.; Jakobs, C.; Clayton, P.T. Transaldolase deficiency in a two-year-old boy with cirrhosis (2008), Mol. Genet. Metab., 94, 255-258.
[Basu 2009] Basu, R.; Chandramouli, V.; Schumann, W.; Basu, A.; Landau, B.R.; Rizza, R.A. Additional evidence that transaldolase exchange, isotope discrimination during the triose-isomerase reaction, or both occur in humans: effects of type 2 diabetes (2009), Diabetes, 58, 1539-1543.
[Sawada 2009] Sawada, K.; Taki, A.; Yamakawa, T.; Seki, M. Key role for transketolase activity in erythritol production by Trichosporonoides megachiliensis SN-G42 (2009), J. Biosci. Bioeng., 108, 385-390.
[Gu 2009] Gu, Y.; Li, J.; Zhang, L.; Chen, J.; Niu, L.; Yang, Y.; Yang, S.; Jiang, W. Improvement of xylose utilization in Clostridium acetobutylicum via expression of the talA gene encoding transaldolase from Escherichia coli (2009), J. Biotechnol., 143, 284-287.
[Delgado 2009] Delgado, T.C.; Silva, C.; Fernandes, I.; Caldeira, M.; Bastos, M.; Baptista, C.; Carvalheiro, M.; Geraldes, C.F.; Jones, J.G. Sources of hepatic glycogen synthesis during an oral glucose tolerance test: Effect of transaldolase exchange on flux estimates (2009), Magn. Reson. Med., 62, 1120-1128.
[Kourtoglou 2008] Kourtoglou, E.; Mamma, D.; Topakas, E.; Christakopoulos, P. Purification, characterization and mass spectrometric sequencing of transaldolase from Fusarium oxysporum (2008), Process Biochem., 43, 1094-1101.
[Huang 2008] Huang, H.; Rong, H.; Li, X.; Tong, S.; Zhu, Z.; Niu, L.; Teng, M. The crystal structure and identification of NQM1/YGRO43C, a transaldolase from Saccharomyces cerevisiae (2008), Proteins Struct. Funct. Genet., 73, 1076-1081.
[Chen 2012] Chen, S.H.; Hwang, D.R.; Chen, G.H.; Hsu, N.S.; Wu, Y.T.; Li, T.L.; Wong, C.H. Engineering transaldolase in Pichia stipitis to improve bioethanol production (2012), ACS Chem. Biol., 7, 481-486.
[Lehwess-Litzmann 2011] Lehwess-Litzmann, A.; Neumann, P.; Golbik, R.; Parthier, C.; Tittmann, K. Crystallization and preliminary X-ray diffraction analysis of transaldolase from Thermoplasma acidophilum (2011), Acta Crystallogr. Sect. F, 67, 584-586.
[Gonzalez-Rodriguez 2012] Gonzalez-Rodriguez, I.; Sanchez, B.; Ruiz, L.; Turroni, F.; Ventura, M.; Ruas-Madiedo, P.; Gueimonde, M.; Margolles, A. Role of extracellular transaldolase from Bifidobacterium bifidum in mucin adhesion and aggregation (2012), Appl. Environ. Microbiol., 78, 3992-3998.
[Huang 2012] Huang, S.Y.; Zhang, Y.H.; Zhong, J.J. A thermostable recombinant transaldolase with high activity over a broad pH range (2012), Appl. Microbiol. Biotechnol., 93, 2403-2410.
[Schneider 2010] Schneider, S.; Gutierrez, M.; Sandalova, T.; Schneider, G.; Clapes, P.; Sprenger, G.A.; Samland, A.K. Redesigning the active site of transaldolase TalB from Escherichia coli: new variants with improved affinity towards nonphosphorylated substrates (2010), ChemBioChem, 11, 681-690.
[Matsushika 2012] Matsushika, A.; Goshima, T.; Fujii, T.; Inoue, H.; Sawayama, S.; Yano, S. Characterization of non-oxidative transaldolase and transketolase enzymes in the pentose phosphate pathway with regard to xylose utilization by recombinant Saccharomyces cerevisiae (2012), Enzyme Microb. Technol., 51, 16-25.
[Light 2014] Light, S.H.; Anderson, W.F. Arabinose 5-phosphate covalently inhibits transaldolase (2014), J. Struct. Funct. Genomics, 15, 41-44.
[Anasontzis 2014] Anasontzis, G.E.; Kourtoglou, E.; Mamma, D.; Villas-Boas, S.G.; Hatzinikolaou, D.G.; Christakopoulos, P. Constitutive homologous expression of phosphoglucomutase and transaldolase increases the metabolic flux of Fusarium oxysporum (2014), Microb. Cell Fact., 13, 43.
[Stellmacher 2016] Stellmacher, L.; Sandalova, T.; Schneider, S.; Schneider, G.; Sprenger, G.A.; Samland, A.K. Novel mode of inhibition by D-tagatose 6-phosphate through a Heyns rearrangement in the active site of transaldolase B variants (2016), Acta Crystallogr. Sect. D, 72, 467-476 .
[Sautner 2015] Sautner, V.; Friedrich, M.M.; Lehwess-Litzmann, A.; Tittmann, K. Converting transaldolase into aldolase through swapping of the multifunctional acid-base catalyst common and divergent catalytic principles in F6P aldolase and transaldolase (2015), Biochemistry, 54, 4475-4486 .
[Kurylenko 2018] Kurylenko, O.O.; Ruchala, J.; Vasylyshyn, R.V.; Stasyk, O.V.; Dmytruk, O.V.; Dmytruk, K.V.; Sibirny, A.A. Peroxisomes and peroxisomal transketolase and transaldolase enzymes are essential for xylose alcoholic fermentation by the methylotrophic thermotolerant yeast, Ogataea (Hansenula) polymorpha (2018), Biotechnol. Biofuels, 11, 197 .
[Ogawa 2016] Ogawa, T.; Murakami, K.; Yoshino, M. Inhibition by fructose 1,6-bisphosphate of transaldolase from Escherichia coli (2016), FEMS Microbiol. Lett., 363, fnw183 .
[Yang 2015] Yang, Z.; Zhou, Y.; Huang, J.; Hu, Y.; Zhang, E.; Xie, Z.; Ma, S.; Gao, Y.; Song, S.; Xu, C.; Liang, G. Ancient horizontal transfer of transaldolase-like protein gene and its role in plant vascular development (2015), New Phytol., 206, 807-816 .
[Frolov 2019] Frolov, E.N.; Kublanov, I.V.; Toshchakov, S.V.; Lunev, E.A.; Pimenov, N.V.; Bonch-Osmolovskaya, E.A.; Lebedinsky, A.V.; Chernyh, N.A. Form III RubisCO-mediated transaldolase variant of the Calvin cycle in a chemolithoautotrophic bacterium (2019), Proc. Natl. Acad. Sci. USA, 116, 18638-18646 .
[Wu 2025] Wu, S.; Tian, L.; Guo, S.; Lei, H.; Zhao, X.; Hao, X.; Li, S.; Xie, Z.; Hu, W.; Huang, L.; Tan, Y.; Long, X.; Li, D. OsLC1, a transaldolase, regulates cell patterning and leafmorphology through modulation of secondary metabolism (2025), Plant Biotechnol. J., 23, 1751-1767.